7-hydroxy-pre-bikaverin (cpd34630) in ModelSEED biochemistry

formula C18H11O7, charge -1, mass 340.289; SMILES Cc1cc([O-])cc2oc3cc4c(O)c(=O)cc(O)c4c(O)c3c(O)c12; InChIKey BENBASGCSJBEJD-UHFFFAOYSA-M

MetaCyc CPD-18210

Formed in:
- NADPH + O2 + H+ + 3,8,10,11-tetrahydroxy-1-methyl-12H-benzo[b]xanthen-12-one => H2O + NADP + 7-hydroxy-pre-bikaverin (rxn46731)
Consumed in:
- NAD-P-OR-NOP + 7-hydroxy-pre-bikaverin <=> 2 H+ + NADH-P-OR-NOP + 7,10-diketo-pre-bikaverin (rxn44354)